Calcineurin activation signaling ( CD4 T cell receptor signaling (JNK cascade) )
Source: INOH, through Pathway Commons. Organism: Homo sapiens.
Genes (4): PPP3CA, PPP3CB, PPP3CC, PPP3R1
Small molecules (2): Ca ++; calcium(II)
The pairs below are inferred automatically from reactions and complexes. Any citations are for those, not for the pair itself. Where INOH names a whole class, such as kinases, every member is listed, tested or not.

Relations between its molecules:
- Ca ++ affects PPP3CA, PPP3CC, PPP3R1; PPP3CB [PMID 19179536].
- calcium(II) affects PPP3CA, PPP3CB, PPP3CC, PPP3R1.
- Found in complexes with one another: PPP3CA, PPP3R1 [PMID 8524402, 8631904, 9660947, 9794241, 11015619, 11123943 and 10 more].
- Found in complexes with one another: PPP3CB, PPP3R1 [PMID 8631904, 9660947, 9794241, 11015619, 11123943, 14681455 and 6 more].
- Found in complexes with one another: PPP3CC, PPP3R1 [PMID 8631904, 9660947, 9794241, 11015619, 11123943, 14681455 and 6 more].